Pathway: tRNA-queuosine biosynthesis
Organism: Thermodesulfovibrio yellowstonii (strain ATCC 51303 / DSM 11347 / YP87)

Class: tRNA modification

Member: S-adenosylmethionine:tRNA ribosyltransferase-isomerase, gene queA (THEYE_A0872), UniProt B5YKE5, EC 2.4.99.17
  7-aminomethyl-7-carbaguanosine(34) in tRNA + S-adenosyl-L-methionine = epoxyqueuosine(34) in tRNA + adenine + L-methionine + 2 H(+) [RHEA:32155]
  Location: Cytoplasm
  Function: Transfers and isomerizes the ribose moiety from AdoMet to the 7-aminomethyl group of 7-deazaguanine (preQ1-tRNA) to give epoxyqueuosine (oQ-tRNA).
  Evidence for the pathway: by sequence model
Member: Queuine tRNA-ribosyltransferase, gene tgt (THEYE_A0190), UniProt B5YHX4, EC 2.4.2.29
  7-aminomethyl-7-carbaguanine + guanosine(34) in tRNA = 7-aminomethyl-7-carbaguanosine(34) in tRNA + guanine [RHEA:24104]
  Cofactors: Zn(2+)
  Function: Catalyzes the base-exchange of a guanine (G) residue with the queuine precursor 7-aminomethyl-7-deazaguanine (PreQ1) at position 34 (anticodon wobble position) in tRNAs with GU(N) anticodons (tRNA-Asp, -Asn, -His and -Tyr). Catalysis occurs through a double-displacement mechanism. The nucleophile active site attacks the C1' of nucleotide 34 to detach the guanine base from the RNA, forming a covalent enzyme-RNA intermediate. The proton acceptor active site deprotonates the incoming PreQ1, allowing a nucleophilic attack on the C1' of the ribose to form the product. After dissociation, two additional enzymatic reactions on the tRNA convert PreQ1 to queuine (Q), resulting in the hypermodified nucleoside queuosine (7-(((4,5-cis-dihydroxy-2-cyclopenten-1-yl)amino)methyl)-7-deazaguanosine).
  Evidence for the pathway: by sequence model
